MNXR103009: Phospholipase A2 (phosphatidylglycerol, n-C18:1) (periplasm)

Reaction: (9Z)-octadecenoate + H(+) + 1-Acyl-sn-glycero-3-phosphoglycerol (n-C18:1) = Phosphatidylglycerol (dioctadec-11-enoyl, n-C18:1) + H2O
Mass and charge balanced.
Compounds:
- (9Z)-octadecenoate (MNXM1364393; chebi:30823), C18H33O2, charge -1, SMILES CCCCCCCC/C=C\CCCCCCCC(=O)[O-]
- H(+) (MNXM1; mnx:PROTON), H, charge 1, SMILES [H+]
- 1-Acyl-sn-glycero-3-phosphoglycerol (n-C18:1) (MNXM739929; biggM:1agpg181), C24H46O9P, charge -1, SMILES CCCCCCCC/C=C/CCCCCCCC(=O)OCC(O)COP(=O)([O-])OCC(O)CO
- Phosphatidylglycerol (dioctadec-11-enoyl, n-C18:1) (MNXM731815; biggM:pg181), C42H78O10P, charge -1, SMILES CCCCCCC=CCCCCCCCCCC(=O)OCC(COP(=O)([O-])OCC(O)CO)OC(=O)CCCCCCCCCC=CCCCCCC
- H2O (WATER; mnx:WATER), H2O, charge 0, SMILES [H]O[H]

The same reaction in each source database:
- BiGG PLIPA2G181pp (Phospholipase A2 (phosphatidylglycerol, n-C18:1) (periplasm)): 1-Acyl-sn-glycero-3-phosphoglycerol (n-C18:1) + H+ + Octadecenoate (n-C18:1) = H2O H2O + Phosphatidylglycerol (dioctadec-11-enoyl, n-C18:1)
- VMH PLIPA2G181: Water + Phosphatidylglycerol (dioctadec-11-enoyl, n-C18:1) => h + octadecenoate (n-C18:1) + 1-Acyl-sn-glycero-3-phosphoglycerol (n-C18:1)
